Organism: Homo sapiens
Source: CollecTRI2
Regulator class: candidate transcription cofactor
Content: signed links from curated resources and from text mining of abstracts (ExTRI2); counts in brackets are statements of an increase or a decrease

Activated targets (4):
- CXCL8 (C-X-C motif chemokine ligand 8): ExTRI2; PMID 26585375
- IL6 (interleukin 6): ExTRI2; PMID 26585375
- MXD1 (MAX dimerization protein 1): ExTRI2; PMID 15703211
- SLC9A1 (solute carrier family 9 member A1): ExTRI2; PMID 26260029

Regulator: NUP35 (nucleoporin 35)
